MSO1 (SGD:S000005332)
Organism: Saccharomyces cerevisiae S288C
Type: Gene Ontology causal activity model

Annotated activities:
- MSO1 has no recorded molecular function [no data found: GO_REF:0000015]
- MSO1 acts in obsolete vesicle docking involved in exocytosis [direct assay: PMID 9207091]
- MSO1 acts in membrane fusion [mutant phenotype: PMID 16030256]
- MSO1 acts in ascospore-type prospore membrane formation [mutant phenotype: PMID 16030256]
Other statements:
- MSO1 (located in cellular bud membrane) [direct assay: PMID 16087665]
- MSO1 (located in cellular bud neck) [direct assay: PMID 16030256]
- MSO1 (located in cellular bud tip) [high throughput direct assay: PMID 22842922]
- MSO1 (located in cytoplasm) [high throughput direct assay: PMID 22842922]
- MSO1 (located in cytosol) [high throughput direct assay: PMID 26928762]
- MSO1 (located in nucleus) [high throughput direct assay: PMID 22842922]
- MSO1 (located in plasma membrane) [direct assay: PMID 16030256]
- MSO1 (located in prospore membrane) [high throughput direct assay: PMID 24390141]
- MSO1 (part of SNARE complex) [direct assay: PMID 16087665]